glucosyltransferase
KEGG ortholog K12999
Symbol: rgpI
EC: 2.4.1.-

## Functional classification
  KEGG Orthology (KO) > Brite Hierarchies > Protein families: metabolism > Lipopolysaccharide biosynthesis proteins
  Lipopolysaccharide biosynthesis proteins > Others

## Cross-references
  COG: COG0463
  CAZy: GT2

## References
  Ozaki K et al. A novel mechanism for glucose side-chain formation in rhamnose-glucose polysaccharide synthesis. FEBS Lett 532:159-63 (2002) PMID:12459482
